Follicle Stimulating Hormone, type 2 dominant negative receptor complex
Organism: Homo sapiens
Complex Portal accession: CPX-26650
Also called: FSH-double negative receptor complex
Assembly: Heterotrimer

Gonadotropin dominant negative receptor complex. Follicle stimulating hormone (FSH) mediates a diverse range of functions by binding to one of four FSH receptor (FSHR) isoforms. The physiological significance of the alternatively-spliced isoform 2 FSHR (FSHR-2) is yet to be determined, and while it binds FSH with high affinity, it lacks the ability to activate inhibitory G (Gi) proteins.

Properties: FSHR-2 possesses the extracellular and a portion of transmembrane domains of the receptor, but lacks the entire intracellular domain, however, it retains its ability to bind FSH with high affinity. FSH first binds to the high-affinity hormone-binding subdomain of FSHR-2, leading to FSH's conformational change forming a sulfated tyrosine (sTyr) binding pocket. FSHR-2 then inserts its sTyr (Tyr-273) into the hydrophobic FSH nascent pocket, eventually leading to receptor activation.

Gene Ontology: receptor complex (GO:0043235)

Components:
1. the complex Follicle-stimulating hormone complex (CPX-665), 1 copy
2. FSHR (Follicle-stimulating hormone receptor, UniProt P23945-2), 1 copy

All protein subunits: CGA, FSHB, FSHR
Evidence: biological system reconstruction evidence based on inference from background scientific knowledge used in manual assertion (ECO:0005547)
References: PMID 15662415, PMID 24692546, PMID 22802634, PMID 35002517, PMID 34717708